MNXR109582: R05434

Reaction: NADH (MNXM10) + H(+) (MNXM1) + dibenzofuran (MNXM6238) + O2 (MNXM735438) = biphenyl-2,2',3-triol (MNXM3552) + NAD(+) (MNXM8)
Mass and charge balanced.
Compounds:
- NADH (MNXM10; chebi:57945), C21H27N7O14P2, charge -2, SMILES NC(=O)C1=CN([C@@H]2O[C@H](COP(=O)([O-])OP(=O)([O-])OC[C@H]3O[C@@H](N4C=NC5=C4N=CN=C5N)[C@H](O)[C@@H]3O)[C@@H](O)[C@H]2O)C=CC1
- H(+) (MNXM1; mnx:PROTON), H, charge 1, SMILES [H+]
- dibenzofuran (MNXM6238; chebi:28145), C12H8O, charge 0, SMILES C1=CC2=C(C=C1)C1=C(C=CC=C1)O2
- O2 (MNXM735438; chebi:15379), O2, charge 0, SMILES O=O
- biphenyl-2,2',3-triol (MNXM3552; chebi:28517), C12H10O3, charge 0, SMILES OC1=CC=CC=C1C1=CC=CC(O)=C1O
- NAD(+) (MNXM8; chebi:57540), C21H26N7O14P2, charge -1, SMILES NC(=O)C1=CC=C[N+]([C@@H]2O[C@H](COP(=O)([O-])OP(=O)([O-])OC[C@H]3O[C@@H](N4C=NC5=C4N=CN=C5N)[C@H](O)[C@@H]3O)[C@@H](O)[C@H]2O)=C1
EC numbers: 1.14.12; 1.14.12.-

The same reaction in each source database:
- KEGG R05434: Dibenzofuran + Oxygen + NADH + H+ <=> 2,2',3-Trihydroxybiphenyl + NAD+
- MetaCyc R606-RXN: H+ + dibenzofuran + NADH + dioxygen => 2,2',3-trihydroxybiphenyl + NAD+
- Rhea 42460: dibenzofuran + NADH + O2 + H(+) = biphenyl-2,2',3-triol + NAD(+)
- ModelSEED rxn03734 (R05434): NADH + O2 + H+ + Dibenzofuran = NAD + 2,2',3-Trihydroxybiphenyl
